A KEGG ortholog group

## Pathways
Apoptosis (map04210)
Lipid and atherosclerosis (map05417)

## Functional classification
KEGG Orthology (KO) > Brite Hierarchies > Protein families: metabolism > Peptidases and inhibitors
Enzymes > 3. Hydrolases > 3.4  Acting on peptide bonds (peptidases) > 3.4.22  Cysteine endopeptidases > 3.4.22.59  caspase-6
Peptidases and inhibitors > Cysteine peptidases > Family C14: caspase family

The ortholog described above: caspase 6
KEGG ortholog K04396
Symbol: CASP6
EC: 3.4.22.59

## Genes in model organisms
Homo sapiens (human): CASP6
Mus musculus (house mouse): Casp6
Rattus norvegicus (rat): Casp6
Danio rerio (zebrafish): casp6a, casp6b.2, casp6b.1

## References
Fernandes-Alnemri T et al. Mch2, a new member of the apoptotic Ced-3/Ice cysteine protease gene family. Cancer Res 55:2737-42 (1995) PMID:7796396
